Pertussis Toxin
Homo sapiens, Comparative Toxicogenomics Database, MeSH D037342

Pertussis Toxin results in decreased secretion of protein:
- LEP (PMID 15690317)

Interactions in context:
- Pertussis Toxin inhibits the reaction [sodium arsenite results in decreased expression of ADIPOQ mRNA] (PMID 23650128)
- Pertussis Toxin promotes the reaction [[Dexamethasone co-treated with 1-Methyl-3-isobutylxanthine co-treated with INS protein] results in increased expression of ADIPOQ mRNA] (PMID 23152186)
- sodium arsenite affects the reaction [Pertussis Toxin promotes the reaction [[Dexamethasone co-treated with 1-Methyl-3-isobutylxanthine co-treated with INS protein] results in increased expression of ADIPOQ mRNA]] (PMID 23152186)
- Pertussis Toxin inhibits the reaction [C5 protein results in increased phosphorylation of AKT1 protein] (PMID 16116186)
- Pertussis Toxin inhibits the reaction [ginsenoside Rb1 results in increased phosphorylation of AKT1 protein] (PMID 19781563)
- Pertussis Toxin inhibits the reaction [N(6)-(3-iodobenzyl)-5'-N-methylcarboxamidoadenosine results in increased phosphorylation of AKT1 protein] (PMID 16116186)
- Pertussis Toxin inhibits the reaction [sodium arsenite results in increased phosphorylation of AKT1 protein] (PMID 12614848)
- Pertussis Toxin inhibits the reaction [Tobacco Smoke Pollution analog results in increased phosphorylation of ATF2 protein] (PMID 26763395)
- Pertussis Toxin inhibits the reaction [C5 protein results in decreased expression of [IL12A protein binds to IL12B protein]] (PMID 16116186)
- Pertussis Toxin inhibits the reaction [C5 protein results in increased phosphorylation of MAPK1 protein] (PMID 16116186)
- Pertussis Toxin inhibits the reaction [C5 protein results in increased phosphorylation of MAPK3 protein] (PMID 16116186)
- Pertussis Toxin inhibits the reaction [CASR protein results in increased uptake of Calcium] (PMID 21562303)
- Pertussis Toxin inhibits the reaction [Resveratrol inhibits the reaction [IL1B protein results in increased expression of CCL2 mRNA]] (PMID 17191021)
- Pertussis Toxin inhibits the reaction [Resveratrol inhibits the reaction [IL1B protein results in increased secretion of CCL2 protein]] (PMID 17191021)
- Pertussis Toxin inhibits the reaction [CGP 12177 results in increased activity of CFTR protein] (PMID 15563584)
- Pertussis Toxin inhibits the reaction [3-(2-hydroxy-4-(1,1-dimethylheptyl)phenyl)-4-(3-hydroxypropyl)cyclohexanol results in increased activity of CNR1 protein] (PMID 27421060)
- Pertussis Toxin inhibits the reaction [(3R)-((2,3-dihydro-5-methyl-3-((4-morpholinyl)methyl)pyrrolo-(1,2,3-de)-1,4-benzoxazin-6-yl)(1-naphthalenyl))methanone results in increased activity of CNR1] (PMID 10871313)
- Pertussis Toxin inhibits the reaction [5F-ADB cannabinoid results in increased activity of CNR1 protein] (PMID 27421060)
- Pertussis Toxin inhibits the reaction [5F-MDMB-PICA results in increased activity of CNR1 protein] (PMID 27421060)
- Pertussis Toxin inhibits the reaction [anandamide results in increased activity of CNR1] (PMID 10871313)
- Pertussis Toxin inhibits the reaction [CNR1 results in increased activity of MAPK1 protein] (PMID 8526880)
- Pertussis Toxin inhibits the reaction [CNR1 results in increased activity of MAPK3 protein] (PMID 8526880)
- Pertussis Toxin inhibits the reaction [Dronabinol results in increased activity of CNR1 protein] (PMID 27421060)
- Pertussis Toxin inhibits the reaction [HU 211 results in increased activity of CNR1] (PMID 10871313)
- Pertussis Toxin inhibits the reaction [methyl (1-(5-fluoropentyl)-1H-indazole-3-carbonyl)valinate results in increased activity of CNR1 protein] (PMID 27421060)
- Pertussis Toxin inhibits the reaction [methyl 2-(1-(4-fluorobenzyl)-1H-indazole-3-carboxamido)-3-methylbutanoate results in increased activity of CNR1 protein] (PMID 27421060)
- Pertussis Toxin inhibits the reaction [methyl 2-(1-(cyclohexylmethyl)-1H-indole-3-carboxamido)-3,3-dimethylbutanoate results in increased activity of CNR1 protein] (PMID 27421060)
- Pertussis Toxin affects the reaction [[CNR2 protein affects the susceptibility to 3-(1,1-dimethyl-heptyl)-1-hydroxy-9-methoxy-benzo(c)chromen-6-one] which results in increased phosphorylation of MAPK1 protein] (PMID 30504240)
- Pertussis Toxin affects the reaction [[CNR2 protein affects the susceptibility to 3-(1,1-dimethyl-heptyl)-1-hydroxy-9-methoxy-benzo(c)chromen-6-one] which results in increased phosphorylation of MAPK3 protein] (PMID 30504240)
- Pertussis Toxin affects the reaction [[CNR2 protein affects the susceptibility to 3-(1,1-dimethyl-heptyl)-1-hydroxy-9-methoxy-benzo(c)chromen-6-one] which results in increased phosphorylation of MAPK8 protein] (PMID 30504240)
- Pertussis Toxin affects the reaction [[CNR2 protein affects the susceptibility to 3-(2-hydroxy-4-(1,1-dimethylheptyl)phenyl)-4-(3-hydroxypropyl)cyclohexanol] which results in increased phosphorylation of MAPK1 protein] (PMID 30504240)
- Pertussis Toxin affects the reaction [[CNR2 protein affects the susceptibility to 3-(2-hydroxy-4-(1,1-dimethylheptyl)phenyl)-4-(3-hydroxypropyl)cyclohexanol] which results in increased phosphorylation of MAPK3 protein] (PMID 30504240)
- Pertussis Toxin affects the reaction [[CNR2 protein affects the susceptibility to 3-(2-hydroxy-4-(1,1-dimethylheptyl)phenyl)-4-(3-hydroxypropyl)cyclohexanol] which results in increased phosphorylation of MAPK8 protein] (PMID 30504240)
- Pertussis Toxin inhibits the reaction [[3-(2-hydroxy-4-(1,1-dimethylheptyl)phenyl)-4-(3-hydroxypropyl)cyclohexanol binds to and results in increased activity of CNR2 protein] inhibits the reaction [Colforsin results in increased abundance of Cyclic AMP]] (PMID 17558435)
- Pertussis Toxin inhibits the reaction [3-(2-hydroxy-4-(1,1-dimethylheptyl)phenyl)-4-(3-hydroxypropyl)cyclohexanol results in increased activity of CNR2 protein] (PMID 27421060, 31368508)
- Pertussis Toxin inhibits the reaction [5F-ADB cannabinoid results in increased activity of CNR2 protein] (PMID 27421060)
- Pertussis Toxin inhibits the reaction [5F-MDMB-PICA results in increased activity of CNR2 protein] (PMID 27421060)
- Pertussis Toxin inhibits the reaction [cannabichromene results in increased activity of CNR2 protein] (PMID 31368508)
- Pertussis Toxin inhibits the reaction [CNR2 protein affects the reaction [glyceryl 2-arachidonate results in increased transport of Calcium]] (PMID 10617657)
- Pertussis Toxin inhibits the reaction [Dronabinol results in increased activity of CNR2 protein] (PMID 27421060)
- Pertussis Toxin inhibits the reaction [methyl (1-(5-fluoropentyl)-1H-indazole-3-carbonyl)valinate results in increased activity of CNR2 protein] (PMID 27421060)
- Pertussis Toxin inhibits the reaction [methyl 2-(1-(4-fluorobenzyl)-1H-indazole-3-carboxamido)-3-methylbutanoate results in increased activity of CNR2 protein] (PMID 27421060)
- Pertussis Toxin inhibits the reaction [methyl 2-(1-(cyclohexylmethyl)-1H-indole-3-carboxamido)-3,3-dimethylbutanoate results in increased activity of CNR2 protein] (PMID 27421060)
- Pertussis Toxin inhibits the reaction [[virodhamine binds to and results in increased activity of CNR2 protein] inhibits the reaction [Colforsin results in increased abundance of Cyclic AMP]] (PMID 17558435)
- Pertussis Toxin inhibits the reaction [CXCL12 protein results in increased phosphorylation of MYL9 protein] (PMID 11751986)
- Pertussis Toxin inhibits the reaction [sodium arsenite results in increased expression of CXCL3 mRNA] (PMID 19349368)
- Pertussis Toxin inhibits the reaction [sodium arsenite results in increased expression of CXCL8 mRNA] (PMID 19349368)
- Pertussis Toxin inhibits the reaction [sphingosine 1-phosphate results in increased expression of CXCL8 protein] (PMID 12039947)
- Pertussis Toxin inhibits the reaction [sodium arsenite results in decreased expression of CXCL9 mRNA] (PMID 19349368)
- Pertussis Toxin inhibits the reaction [[Dronabinol co-treated with Cannabidiol] results in decreased expression of EGFR mRNA] (PMID 32049991)
- Pertussis Toxin inhibits the reaction [lysophosphatidic acid results in increased phosphorylation of EGFR protein] (PMID 23127547)
- Pertussis Toxin inhibits the reaction [Melatonin inhibits the reaction [Estradiol results in increased activity of ESR1 protein]] (PMID 15813899)
- Pertussis Toxin inhibits the reaction [1-(4-(6-bromobenzo(1,3)dioxol-5-yl)-3a,4,5,9b-tetrahydro-3H-cyclopenta(c)quinolin-8-yl)ethanone results in increased expression of ESRRA mRNA] (PMID 20211987)
- Pertussis Toxin inhibits the reaction [Estradiol results in increased expression of ESRRA mRNA] (PMID 20211987)
- Pertussis Toxin inhibits the reaction [Fulvestrant results in increased expression of ESRRA mRNA] (PMID 20211987)
- Pertussis Toxin inhibits the reaction [Tamoxifen results in increased expression of ESRRA mRNA] (PMID 20211987)
- Pertussis Toxin inhibits the reaction [Estradiol results in increased expression of FOS protein] (PMID 15090535)
- Pertussis Toxin inhibits the reaction [Genistein results in increased expression of FOS protein] (PMID 15090535)
- Pertussis Toxin inhibits the reaction [Quercetin results in increased expression of FOS protein] (PMID 15090535)
- Pertussis Toxin inhibits the reaction [[Carbachol results in increased activity of [GRM4 protein binds to KCNJ3 protein]] which results in increased import of Thallium] (PMID 18171729)
- Pertussis Toxin inhibits the reaction [[Nicotinic Acids binds to and results in increased activity of HCAR2 protein] inhibits the reaction [Colforsin results in increased abundance of Cyclic AMP]] (PMID 17124637)
- Pertussis Toxin affects the reaction [HCAR3 protein results in increased abundance of Calcium] (PMID 19237584)
- Pertussis Toxin inhibits the reaction [sodium arsenite results in increased expression of HGF mRNA] (PMID 19349368)
- Pertussis Toxin inhibits the reaction [[Dinoprostone binds to and results in increased activity of PTGER1 protein] which results in increased expression of HIF1A protein] (PMID 20335389)
- Pertussis Toxin inhibits the reaction [sulprostone results in increased expression of HIF1A protein] (PMID 20335389)
- Pertussis Toxin inhibits the reaction [16-(4-fluorophenoxy)lipoxin A4 results in increased expression of HMOX1 protein] (PMID 15901601)
- Pertussis Toxin inhibits the reaction [ginsenoside Rb1 results in increased expression of HMOX1 mRNA] (PMID 19781563)
- Pertussis Toxin inhibits the reaction [ginsenoside Rb1 results in increased expression of HMOX1 protein] (PMID 19781563)
- Pertussis Toxin inhibits the reaction [HRH4 protein results in increased expression of IL16 protein] (PMID 12235264)
- Pertussis Toxin promotes the reaction [IL1B protein results in increased expression of ICAM1 protein] (PMID 10946302)
- Pertussis Toxin inhibits the reaction [sodium arsenite results in increased expression of IGF1 mRNA] (PMID 19349368)
- Pertussis Toxin inhibits the reaction [N(6)-(3-iodobenzyl)-5'-N-methylcarboxamidoadenosine results in decreased expression of [IL12A protein binds to IL12B protein]] (PMID 16116186)
- Pertussis Toxin inhibits the reaction [Tobacco Smoke Pollution analog results in increased expression of IL6 mRNA] (PMID 26763395)
- Pertussis Toxin inhibits the reaction [acifran results in increased phosphorylation of MAPK1 protein] (PMID 16389067)
- Pertussis Toxin inhibits the reaction [anandamide results in increased phosphorylation of and results in increased activity of MAPK1 protein] (PMID 19477951)
- Pertussis Toxin inhibits the reaction [cannabinoid CB2 receptor agonist ABK5 results in increased phosphorylation of MAPK1 protein] (PMID 30951717)
- Pertussis Toxin inhibits the reaction [Equol results in increased phosphorylation of MAPK1 protein] (PMID 21300668)
- Pertussis Toxin inhibits the reaction [gadolinium chloride results in decreased phosphorylation of MAPK1 protein] (PMID 21605080)
- Pertussis Toxin inhibits the reaction [Homocysteine results in increased phosphorylation of MAPK1 protein] (PMID 16251475)
- Pertussis Toxin inhibits the reaction [Niacin results in increased phosphorylation of MAPK1 protein] (PMID 16389067)
- Pertussis Toxin inhibits the reaction [pamoic acid results in increased phosphorylation of and results in increased activity of MAPK1 protein] (PMID 20826425)
- Pertussis Toxin inhibits the reaction [Tamoxifen results in increased phosphorylation of and results in increased activity of MAPK1 protein] (PMID 20211987)
- Pertussis Toxin inhibits the reaction [zaprinast results in increased phosphorylation of and results in increased activity of MAPK1 protein] (PMID 20826425)
- Pertussis Toxin inhibits the reaction [acifran results in increased phosphorylation of MAPK3 protein] (PMID 16389067)
- Pertussis Toxin inhibits the reaction [anandamide results in increased phosphorylation of and results in increased activity of MAPK3 protein] (PMID 19477951)
- Pertussis Toxin inhibits the reaction [cannabinoid CB2 receptor agonist ABK5 results in increased phosphorylation of MAPK3 protein] (PMID 30951717)
- Pertussis Toxin inhibits the reaction [Equol results in increased phosphorylation of MAPK3 protein] (PMID 21300668)
- Pertussis Toxin inhibits the reaction [gadolinium chloride results in decreased phosphorylation of MAPK3 protein] (PMID 21605080)
- Pertussis Toxin inhibits the reaction [Homocysteine results in increased phosphorylation of MAPK3 protein] (PMID 16251475)
- Pertussis Toxin inhibits the reaction [Niacin results in increased phosphorylation of MAPK3 protein] (PMID 16389067)
- Pertussis Toxin inhibits the reaction [pamoic acid results in increased phosphorylation of and results in increased activity of MAPK3 protein] (PMID 20826425)
- Pertussis Toxin inhibits the reaction [Tamoxifen results in increased phosphorylation of and results in increased activity of MAPK3 protein] (PMID 20211987)
- Pertussis Toxin inhibits the reaction [zaprinast results in increased phosphorylation of and results in increased activity of MAPK3 protein] (PMID 20826425)
- [Pertussis Toxin co-treated with Dehydroepiandrosterone] results in increased expression of MIR200A mRNA (PMID 25969534)
- Pertussis Toxin inhibits the reaction [Dehydroepiandrosterone results in increased expression of MIR21 mRNA] (PMID 25969534)
- Pertussis Toxin inhibits the reaction [ginsenoside Rb1 results in increased localization of NFE2L2 protein] (PMID 19781563)
- Pertussis Toxin inhibits the reaction [amurensin G results in increased phosphorylation of NOS3 protein] (PMID 22982565)
- Pertussis Toxin inhibits the reaction [Equol results in increased activity of and results in increased phosphorylation of NOS3 protein] (PMID 21300668)
- Pertussis Toxin inhibits the reaction [Estradiol results in increased phosphorylation of and results in increased activity of NOS3 protein] (PMID 18296501)
- Pertussis Toxin inhibits the reaction [Resveratrol results in increased phosphorylation of and results in increased activity of NOS3 protein] (PMID 18296501)
- Pertussis Toxin inhibits the reaction [Melatonin inhibits the reaction [Dexamethasone results in increased activity of NR3C1 protein]] (PMID 15813899)
- Pertussis Toxin inhibits the reaction [Tobacco Smoke Pollution analog results in increased expression of PLD1 mRNA] (PMID 26763395)
- Pertussis Toxin inhibits the reaction [Tobacco Smoke Pollution analog results in increased phosphorylation of PLD1 protein] (PMID 26763395)
- Pertussis Toxin inhibits the reaction [sodium arsenite results in decreased expression of PLIN1 mRNA] (PMID 23650128)
- Pertussis Toxin inhibits the reaction [sodium arsenite results in decreased expression of PLIN1 protein] (PMID 23650128)
- Pertussis Toxin inhibits the reaction [[Dinoprostone binds to and results in increased activity of PTGER1 protein] which results in increased phosphorylation of RPS6 protein] (PMID 20335389)
- Pertussis Toxin inhibits the reaction [sodium arsenite results in increased activity of RAC1 protein] (PMID 19349368)
- Pertussis Toxin inhibits the reaction [Dronabinol results in increased expression of TGFB1 protein] (PMID 11779138)
- Pertussis Toxin inhibits the reaction [sodium arsenite results in decreased expression of TGFB1 mRNA] (PMID 19349368)
- Pertussis Toxin inhibits the reaction [Dehydroepiandrosterone results in increased expression of VMP1 mRNA] (PMID 25969534)

Effects on cell and tissue processes:
- Pertussis Toxin inhibits the reaction [Melatonin results in decreased apoptotic process], in HL-60 Cells (PMID 14521627)
- Pertussis Toxin inhibits the reaction [3-(1,1-dimethyl-heptyl)-1-hydroxy-9-methoxy-benzo(c)chromen-6-one inhibits the reaction [[[CNR2 protein affects the susceptibility to Colforsin] which affects cAMP metabolic process] which results in increased abundance of Cyclic AMP]], in HEK293 Cells (PMID 30504240)
- Pertussis Toxin inhibits the reaction [3-(2-hydroxy-4-(1,1-dimethylheptyl)phenyl)-4-(3-hydroxypropyl)cyclohexanol inhibits the reaction [[[CNR2 protein affects the susceptibility to Colforsin] which affects cAMP metabolic process] which results in increased abundance of Cyclic AMP]], in HEK293 Cells (PMID 30504240)
- Pertussis Toxin inhibits the reaction [[[4-hydroxy-N-desmethyltamoxifen binds to CNR2 protein] which affects cAMP metabolic process] which results in increased abundance of Cyclic AMP], in COS Cells, Intracellular Space (PMID 27936172)
- Pertussis Toxin inhibits the reaction [[[afimoxifene binds to CNR2 protein] which affects cAMP metabolic process] which results in increased abundance of Cyclic AMP], in COS Cells, Intracellular Space (PMID 27936172)
- Pertussis Toxin inhibits the reaction [[[Tamoxifen binds to CNR2 protein] which affects cAMP metabolic process] which results in increased abundance of Cyclic AMP], in COS Cells, Intracellular Space (PMID 27936172)
- Pertussis Toxin inhibits the reaction [Morphine inhibits the reaction [Doxorubicin results in increased cell death]], in Brain, Cell Line, Tumor (PMID 17542780)
- Pertussis Toxin inhibits the reaction [lysophosphatidic acid results in increased cell migration], in Ovary, Cell Line, Tumor (PMID 17699722)
- Pertussis Toxin inhibits the reaction [bisphenol A results in increased cell population proliferation], in Testis, Cell Line, Tumor (PMID 19654912)
- Pertussis Toxin inhibits the reaction [[Cannabidiol co-treated with Dronabinol] results in decreased cell population proliferation], in A549 Cells (PMID 32049991)
- Pertussis Toxin inhibits the reaction [[Cannabidiol co-treated with Dronabinol] results in decreased cell population proliferation], in Lung, Cell Line, Tumor (PMID 32049991)
- Pertussis Toxin inhibits the reaction [Cannabidiol results in decreased cell population proliferation], in A549 Cells (PMID 32049991)
- Pertussis Toxin inhibits the reaction [Cannabidiol results in decreased cell population proliferation], in Lung, Cell Line, Tumor (PMID 32049991)
- Pertussis Toxin inhibits the reaction [Dronabinol results in decreased cell population proliferation], in A549 Cells (PMID 32049991)
- Pertussis Toxin inhibits the reaction [Dronabinol results in decreased cell population proliferation], in Lung, Cell Line, Tumor (PMID 32049991)
- Pertussis Toxin inhibits the reaction [Morphine inhibits the reaction [Doxorubicin results in decreased cell population proliferation]], in Brain, Cell Line, Tumor (PMID 17542780)
- Pertussis Toxin results in decreased Fc-gamma receptor signaling pathway involved in phagocytosis, in Monocytes (PMID 3049672)
- Pertussis Toxin inhibits the reaction [Codeine results in increased leukocyte degranulation], in Mast Cells, Cell Line (PMID 17441793)
- Pertussis Toxin inhibits the reaction [Codeine results in increased leukocyte degranulation], in Mast Cells, Cells, Cultured (PMID 17441793)
- Pertussis Toxin results in increased lipid catabolic process, in Adipose Tissue (PMID 15690317)
- Pertussis Toxin results in increased lipid catabolic process, in Adipocytes, Cells, Cultured (PMID 15690317)
- Pertussis Toxin inhibits the reaction [Nicotine results in increased MAPK cascade], in Lung, Cell Line, Tumor (PMID 9371707)
- Pertussis Toxin inhibits the reaction [[3-(2-hydroxy-4-(1,1-dimethylheptyl)phenyl)-4-(3-hydroxypropyl)cyclohexanol results in increased activity of CNR1 protein] which results in increased membrane hyperpolarization], in Neurons, Cell Line, Tumor (PMID 27421060)
- Pertussis Toxin inhibits the reaction [[3-(2-hydroxy-4-(1,1-dimethylheptyl)phenyl)-4-(3-hydroxypropyl)cyclohexanol results in increased activity of CNR2 protein] which results in increased membrane hyperpolarization], in Neurons, Cell Line, Tumor (PMID 27421060)
- Pertussis Toxin inhibits the reaction [[5F-ADB cannabinoid results in increased activity of CNR1 protein] which results in increased membrane hyperpolarization], in Neurons, Cell Line, Tumor (PMID 27421060)
- Pertussis Toxin inhibits the reaction [[5F-ADB cannabinoid results in increased activity of CNR2 protein] which results in increased membrane hyperpolarization], in Neurons, Cell Line, Tumor (PMID 27421060)
- Pertussis Toxin inhibits the reaction [[5F-MDMB-PICA results in increased activity of CNR1 protein] which results in increased membrane hyperpolarization], in Neurons, Cell Line, Tumor (PMID 27421060)
- Pertussis Toxin inhibits the reaction [[5F-MDMB-PICA results in increased activity of CNR2 protein] which results in increased membrane hyperpolarization], in Neurons, Cell Line, Tumor (PMID 27421060)
- Pertussis Toxin inhibits the reaction [[Dronabinol results in increased activity of CNR1 protein] which results in increased membrane hyperpolarization], in Neurons, Cell Line, Tumor (PMID 27421060)
- Pertussis Toxin inhibits the reaction [[Dronabinol results in increased activity of CNR2 protein] which results in increased membrane hyperpolarization], in Neurons, Cell Line, Tumor (PMID 27421060)
- Pertussis Toxin inhibits the reaction [[methyl (1-(5-fluoropentyl)-1H-indazole-3-carbonyl)valinate results in increased activity of CNR1 protein] which results in increased membrane hyperpolarization], in Neurons, Cell Line, Tumor (PMID 27421060)
- Pertussis Toxin inhibits the reaction [[methyl (1-(5-fluoropentyl)-1H-indazole-3-carbonyl)valinate results in increased activity of CNR2 protein] which results in increased membrane hyperpolarization], in Neurons, Cell Line, Tumor (PMID 27421060)
- Pertussis Toxin inhibits the reaction [[methyl 2-(1-(4-fluorobenzyl)-1H-indazole-3-carboxamido)-3-methylbutanoate results in increased activity of CNR1 protein] which results in increased membrane hyperpolarization], in Neurons, Cell Line, Tumor (PMID 27421060)
- Pertussis Toxin inhibits the reaction [[methyl 2-(1-(4-fluorobenzyl)-1H-indazole-3-carboxamido)-3-methylbutanoate results in increased activity of CNR2 protein] which results in increased membrane hyperpolarization], in Neurons, Cell Line, Tumor (PMID 27421060)
- Pertussis Toxin inhibits the reaction [[methyl 2-(1-(cyclohexylmethyl)-1H-indole-3-carboxamido)-3,3-dimethylbutanoate results in increased activity of CNR1 protein] which results in increased membrane hyperpolarization], in Neurons, Cell Line, Tumor (PMID 27421060)
- Pertussis Toxin inhibits the reaction [[methyl 2-(1-(cyclohexylmethyl)-1H-indole-3-carboxamido)-3,3-dimethylbutanoate results in increased activity of CNR2 protein] which results in increased membrane hyperpolarization], in Neurons, Cell Line, Tumor (PMID 27421060)
- Pertussis Toxin results in increased negative regulation of trophoblast cell migration, in Trophoblasts, Cell Line (PMID 32219433)
- Pertussis Toxin affects the reaction [CNR1 protein results in increased neuron projection extension], in Neurons, Cell Line, Tumor (PMID 33049367)
- Pertussis Toxin inhibits the reaction [Cadmium Chloride results in increased positive regulation of ERK1 and ERK2 cascade], in Lung, Cell Line, Tumor (PMID 27071941)
- Pertussis Toxin inhibits the reaction [Estradiol results in increased positive regulation of ERK1 and ERK2 cascade], in Lung, Cell Line, Tumor (PMID 27071941)
- Pertussis Toxin inhibits the reaction [sodium arsenite results in increased positive regulation of ERK1 and ERK2 cascade], in Lung, Cell Line, Tumor (PMID 27071941)
- Pertussis Toxin inhibits the reaction [amurensin G affects positive regulation of nitric oxide biosynthetic process], in Urinary Bladder, Cell Line, Tumor (PMID 22982565)
